MNXR150466: acyl-[acyl-carrier protein]:S-adenosyl-L-methionine acyltranserase (lactone-forming, methylthioadenosine-releasing)

Reaction: S-methyl-5'-thioadenosine + an N-acyl-L-homoserine lactone + ACP = S-adenosyl-L-methionine + Acyl-[acyl-carrier protein]
Not balanced or not checked.
Compounds:
- S-methyl-5'-thioadenosine (MNXM1101977; chebi:17509), C11H15N5O3S, charge 0, SMILES CSC[C@H]1O[C@@H](N2C=NC3=C2N=CN=C3N)[C@H](O)[C@@H]1O
- an N-acyl-L-homoserine lactone (MNXM4056; chebi:55474), C5H6NO3*, charge 0, SMILES [*]C(=O)N[C@H]1CCOC1=O
- ACP (MNXM740696; seedM:cpd11493)
- S-adenosyl-L-methionine (MNXM1363767; chebi:59789), C15H23N6O5S, charge 1, SMILES C[S+](CC[C@H]([NH3+])C(=O)[O-])C[C@H]1O[C@@H](N2C=NC3=C2N=CN=C3N)[C@H](O)[C@@H]1O
- Acyl-[acyl-carrier protein] (MNXM729096; seedM:cpd11628)
EC numbers: 2.3.1.184 (acyl-homoserine-lactone synthase)

The same reaction in each source database:
- ModelSEED rxn14374 (acyl-[acyl-carrier protein]:S-adenosyl-L-methionine acyltranserase (lactone-forming, methylthioadenosine-releasing); R08940; acyl-[acyl-carrier protein]:S-adenosyl-L-methionine acyltranserase(lactone-forming, methylthioadenosine-releasing)): S-Adenosyl-L-methionine + Acyl-[acyl-carrier protein] = 5-Methylthioadenosine + ACP + N-Acyl-L-homoserine lactone
